Relations of Homo sapiens CNN2 in Comparative Toxicogenomics Database, through Pathway Commons
Gene-to-gene relations here were derived automatically, often by joining two papers through a shared chemical. They need not mean that one gene acts on the other.

CNN2 has its expression controlled by ESR2 [PMID 20884965]; FGF2 [PMID 37664457]; TP53 [PMID 19946333].
CNN2 has its state changed by OGA.
CNN2 is affected by 17beta-estradiol [PMID 31614463]; N(alpha)-methyl-L-tryptophan [PMID 31054353]; N-methyl-4-phenylpyridinium [PMID 24810058, 32870474]; Selenium [PMID 19244175]; acrylamide [PMID 32763439]; all-trans-retinoic acid [PMID 16012519, 33167477]; bis(2-ethylhexyl) phthalate [PMID 31163220]; bisphenol A [PMID 25181051, 29275510, 31601247, 35999755, 37567409]; bisphenol F [PMID 34186270]; butanal [PMID 26079696]; calcitriol [PMID 21592394]; cobalt dichloride [PMID 19320972]; cyclosporin A [PMID 25562108]; diazinon [PMID 22964155]; dicrotophos [PMID 28302478]; doxorubicin [PMID 29803840]; entinostat [PMID 32870474]; enzyme inhibitor [PMID 23301498]; fulvestrant [PMID 31601247]; genistein [PMID 20884965, 22228119]; isobutanol [PMID 29432896]; ivermectin [PMID 32959892]; leflunomide [PMID 28988120]; niclosamide [PMID 36318118]; perfluorooctanoic acid [PMID 26879310].
CNN2 is affected by propanal [PMID 26079696]; rotenone [PMID 29955902, 32870474, 32937126]; testosterone [PMID 21592394]; valproic acid [PMID 29154799]; ziram [PMID 32870474].